MNXR137305: Acyl-CoA desaturase 1

Reaction: hexadecanoyl-CoA + O2 = hexadecanoyl-9-ene-CoA + 2 H2O
Not balanced or not checked.
Compounds:
- hexadecanoyl-CoA (MNXM1106160; chebi:57379), C37H62N7O17P3S, charge -4, SMILES CCCCCCCCCCCCCCCC(=O)SCCNC(=O)CCNC(=O)[C@H](O)C(C)(C)COP(=O)([O-])OP(=O)([O-])OC[C@H]1O[C@@H](N2C=NC3=C2N=CN=C3N)[C@H](O)[C@@H]1OP(=O)([O-])[O-]
- O2 (MNXM735438; chebi:15379), O2, charge 0, SMILES O=O
- hexadecanoyl-9-ene-CoA (MNXM6289; seedM:cpd16808)
- H2O (WATER; mnx:WATER), H2O, charge 0, SMILES [H]O[H]

The same reaction in each source database:
- ModelSEED rxn13042 (Acyl-CoA desaturase 1; OLE1_c16): O2 + 2 H+ + Palmitoyl-CoA = 2 H2O + hexadecanoyl-9-ene-CoA
